maltotetraose
Salmo salar, Comparative Toxicogenomics Database, MeSH C009819

Effects on cell and tissue processes:
- [Dichlorodiphenyl Dichloroethylene affects cellular carbohydrate metabolic process] which results in decreased abundance of maltotetraose, in Hepatocytes, Cells, Cultured (PMID 29148584)
- [Chlorpyrifos results in decreased glycogen metabolic process] which results in decreased abundance of maltotetraose, in Hepatocytes (PMID 31536758)
